# Diethyl (2R,3R)-2-methyl-3-hydroxysuccinate
KEGG compound C04586

[Properties]
* Formula: C9H16O5
* Exact mass: 204.0998
* Mol weight: 204.22

[Reactions]
* Diethyl (2R,3R)-2-methyl-3-hydroxysuccinate + NADP+ <=> Diethyl 2-methyl-3-oxosuccinate + NADPH + H+ (R04387, EC 1.1.1.229)

[Cross-references]
* PubChem: 7186
* ChEBI: 17132
* J-GLOBAL: J2.752.141J
